Compound: Demethylcitalopram
KEGG compound C16608

[Properties]
Formula: C19H19FN2O
Exact mass: 310.1481
Mol weight: 310.36

[Reactions]
Citalopram <=> Demethylcitalopram (R08343, EC 1.14.14.1, 1.14.14.-)
Demethylcitalopram <=> Didemethylcitalopram (R08345, EC 1.14.14.1)
Demethylcitalopram + Oxygen + H2O <=> Citalopram aldehyde + Methylamine + Hydrogen peroxide (R08347, EC 1.4.3.4)

[Pathways]
Drug metabolism - cytochrome P450 (map00982)

[Cross-references]
CAS: 62498-67-3
PubChem: 51090934
ChEBI: 80603
J-GLOBAL: J307.060C
